Fatty acid elongation in mitochondria (ec00062)

Organism: Escherichia coli K-12 MG1655
Source: ECMDB

Proteins
3-ketoacyl-CoA thiolase (fadA, b3845, P21151); 3-ketoacyl-CoA thiolase_ (fadI, b2342, P76503); Fatty acid oxidation complex subunit alpha (fadB, b3846, P21177); Fatty acid oxidation complex subunit alpha_ (fadJ, b2341, P77399); Probable enoyl-CoA hydratase paaF (paaF, b1393, P76082); Probable enoyl-CoA hydratase paaG (paaG, b1394, P77467)

Metabolites
2-(1,2-Epoxy-1,2-dihydrophenyl)acetyl-CoA; 2-Oxepin-2(3H)-ylideneacetyl-CoA; 3-Oxoacyl-CoA; Acetyl-CoA; Coenzyme A; Water; trans-2,3-Dehydroacyl-CoA

Reactions of these enzymes among the pathway's metabolites
1. 2-(1,2-Epoxy-1,2-dihydrophenyl)acetyl-CoA <=> 2-Oxepin-2(3H)-ylideneacetyl-CoA; enzyme: Probable enoyl-CoA hydratase paaG (paaG)